RAPGEF1 (Homo sapiens): relations recorded in PhosphoSitePlus

RAPGEF1 has its phosphorylation controlled by ABL1 [PMID 10318861, 12734187, 14551197, 15320955, 18957052, 20581864 and 6 more]; HCK [PMID 10318861, 12734187, 14551197, 15320955, 18957052, 20581864 and 6 more]; SRC [PMID 10318861, 12734187, 14551197, 15320955, 18957052, 20581864 and 6 more].
RAPGEF1 has its state changed by SRC [PMID 10318861, 10976102, 12734187, 14551197, 15320955, 18957052 and 7 more].